ETP1 (SGD:S000001002)
Organism: Saccharomyces cerevisiae S288C
Type: Gene Ontology causal activity model

Annotated activities:
- ETP1 acts in response to ethanol [mutant phenotype: PMID 19416103]
- ETP1 has nucleocytoplasmic carrier activity [direct assay: PMID 9497340]
- ETP1 has ubiquitin binding [direct assay: PMID 16564012]
- ETP1 has zinc ion binding [automatically integrated combinatorial: PMID 30358795]
Other statements:
- ETP1 has no recorded location [no data found: GO_REF:0000015]